High-osmolarity glycerol (HOG) pathway
Organism: Saccharomyces cerevisiae. WikiPathways WP2838.
Classified as: stress response pathway; signaling pathway; mitogen activated protein kinase signaling pathway; regulatory pathway

The high-osmolarity glycerol (HOG) pathway is a mitogen-activated protein kinase (MAPK) pathway that  regulates stress response in Saccharomyces cerevisiae mainly as it relates to the adaptation of yeast cells to hyperosmotic stress.  Two input branches activate the MAPK module by different mechanisms. The Sho1 branch requires Sho1p and the mucin-like proteins Hkr1p and Msb2p to sense osmostress. Sho1p-dependent signalling also requires small G-protein Cdc42p, and PAK family members Ste20 and Cla4. The target of Ste20p is the MAPKKK Ste11p, which activates the MAPKK Pbs2p under hyperosmotic conditions, resulting in Hog1p activation. Another branch, leading to the activation of Pbs2, involves a ‘two-component’ phospho-relay signalling system that involves transmembrane protein Sln1p and response regulator proteins Ypd1p and Ssk1p. In this branch, the two redundant MAPKKKs Ssk2p and Ssk22p participate in the phosphorylation of Pbs2p, which is responsible for the final activation of Hog1p. Once Hog1p is activated, it coordinates several processes necessary for cellular adaptation to osmotic stress, including ubiquitination, chromatin remodelling, the transcriptional program, mRNA export, translational response, and cell cycle progression. In addition to its main role in the regulation of hyperosmotic stress responses, the HOG pathway is also activated in response to oxidatiion, acids stress, organic compounds, metals, and freeze or heat stress.

How the pathway is wired (the order is not curated; it follows the arrows of the diagram):
1. CsCl stimulates SLN1 [cytoplasm]
2. CsCl stimulates SHO1 [cytoplasm]
3. Zymolyase stimulates HKR1
4. Heat shock stimulates SHO1 [cytoplasm]
5. Oxidative stress stimulates SLN1 [cytoplasm]
6. Oxidative stress stimulates SHO1 [cytoplasm]
7. Hyperosmotic stress stimulates SLN1 [cytoplasm]
8. Hyperosmotic stress stimulates SHO1 [cytoplasm]
9. Acetic acid stimulates SLN1 [cytoplasm]
10. (SSK1, YPD1, SLN1) stimulates (SSK22, SSK2)
11. (SSK22, SSK2) stimulates PBS2 [cytoplasm]
12. PBS2 [cytoplasm] stimulates HOG1 [cytoplasm]
13. HOG1 [cytoplasm] leads to HOG1 [nucleus]
14. HOG1 [nucleus] stimulates (MSN4, MSN2)
15. HOG1 [nucleus] stimulates HOT1 [nucleus]
16. HOG1 [nucleus] stimulates SMP1 [nucleus]
17. HOG1 [nucleus] stimulates SKO1 [nucleus]
18. (MSN4, MSN2) leads to Transcriptional Response [nucleus] (dashed line)
19. HOT1 [nucleus] leads to Transcriptional Response [nucleus] (dashed line)
20. SMP1 [nucleus] leads to Transcriptional Response [nucleus] (dashed line)
21. SKO1 [nucleus] leads to Transcriptional Response [nucleus] (dashed line)
22. (STE50, OPY2, CDC42, STE20, SHO1) stimulates STE11 [cytoplasm]
23. STE11 [cytoplasm] stimulates PBS2 [cytoplasm]
24. CLA4 [cytoplasm] stimulates STE11 [cytoplasm]
25. PTC1 [cytoplasm] inhibits PBS2 [cytoplasm]
26. PTC1 [cytoplasm] inhibits HOG1 [cytoplasm]
27. PTP2 [nucleus] inhibits HOG1 [nucleus]

Also drawn, without a connecting line: MSB2

Members (24): PTC3, SSK22, SSK1, YPD1, CLA4, HOG1, SLN1, SKO1, MSN4, PTC1, PTP2, HKR1, STE50, PBS2, HOT1, OPY2, STE11, SMP1, CDC42, STE20, SSK2, MSB2, MSN2, SHO1

Diagram labels: Cytoplasm; Nucleus
References:
- Rodríguez-Peña JM et al. (2010) The high-osmolarity glycerol (HOG) and cell wall integrity (CWI) signalling pathways interplay: a yeast dialogue between MAPK routes. Yeast. PMID 20641030
- Hohmann S (2009) Control of high osmolarity signalling in the yeast Saccharomyces cerevisiae. FEBS Lett. PMID 19878680